Organism: Homo sapiens
Source: UniProt keyword, keyword

Members (87):
ACE2, AMY1A, AMY1B, AMY1C, AMY2A, AMY2B, ANO1, ANO2, ANO6, BEST1, BEST2, BEST3, BEST4, CFTR, CLCA1, CLCA2, CLCA4, CLCC1, CLCN1, CLCN2, CLCN3, CLCN4, CLCN5, CLCN6, CLCN7, CLCNKA, CLCNKB, CLDN17, CLDN4, CLIC1, CLIC2, CLIC3, CLIC4, CLIC5, CLIC6, CTSC, GABRA1, GABRA2, GABRA3, GABRA4, GABRA5, GABRA6, GABRB1, GABRB2, GABRB3, GABRD, GABRE, GABRG1, GABRG2, GABRG3
GABRP, GABRQ, GABRR1, GABRR2, GABRR3, GLRA1, GLRA2, GLRA3, GLRB, MFSD8, NPR1, NPR3, PACC1, RUNX1, SLC12A1, SLC12A2, SLC12A3, SLC12A4, SLC12A5, SLC12A6, SLC12A7, SLC12A8, SLC17A6, SLC17A7, SLC17A8, SLC1A1, SLC1A2, SLC1A3, SLC1A6, SLC26A10P, SLC26A3, SLC26A4, SLC26A6, TTYH1, TTYH2, TTYH3, WNK1

Category: Chloride